Col5a3
Organism: Rattus norvegicus

Receptors in cell-cell communication lists:
Ddr1 (Epithelial discoidin domain-containing receptor 1): listed by ConnectomeDB2025; inferred from the human pair; PMID 9659900
Ddr2: listed by ConnectomeDB2025; inferred from the human pair; PMID 9659900
Sdc3 (Syndecan-3): listed by ConnectomeDB2025; PMID 11751872